Pathway: protein pupylation
Organism: Mycobacteroides abscessus (strain ATCC 19977 / DSM 44196 / CCUG 20993 / CIP 104536 / JCM 13569 / NCTC 13031 / TMC 1543 / L948) (Mycobacterium abscessus)

Class: Protein modification

Member: Pup--protein ligase, gene pafA (MAB_2183), UniProt B1MAJ3, EC 6.3.1.19
  ATP + [prokaryotic ubiquitin-like protein]-L-glutamate + [protein]-L-lysine = ADP + phosphate + N(6)-([prokaryotic ubiquitin-like protein]-gamma-L-glutamyl)-[protein]-L-lysine.
  Function: Catalyzes the covalent attachment of the prokaryotic ubiquitin-like protein modifier Pup to the proteasomal substrate proteins, thereby targeting them for proteasomal degradation. This tagging system is termed pupylation. The ligation reaction involves the side-chain carboxylate of the C-terminal glutamate of Pup and the side-chain amino group of a substrate lysine.
  Evidence for the pathway: by sequence model
